Lujan Fryns syndrome
Organism: Homo sapiens
Source: DisGeNet, disease

Members (3):
1. MED12, UPF3B, ZDHHC9